Beta-Glucan enhances glycolysis, Krebs cycle, and glutathione synthesis in UK021 CA tissue slices
Distinctly perturbed metabolic networks underlie differential tumor tissue damages induced by immune modulator β-glucan in a two-case ex vivo non-small-cell lung cancer study. Teresa W.-M. Fan, et al. Cold Spring Harb Mol Case Stud. 2016 Jul;2(4):a000893. PMC4990809, F2

β-Glucan enhances glycolysis, Krebs cycle, and glutathione synthesis in UK021 CA tissue slices. Slices of freshly resected UK021 CA and NC lung tissues were treated with 0 or 100 µg/mL whole glucan particle (WGP) for 24 h in the presence of 13C6-glucose (Glc) with n = 1 for each treatment because of limited tissue availability. Tissue slices were processed, extracted for polar metabolites, and analyzed by ion chromatography–Fourier transform mass spectrometry (IC-FTMS), as described in Methods. The 12C (0) and 13C (1–5) isotopologues of glycolytic, Krebs cycle, and glutathione (GSH) synthesis pathway metabolites are shown as bar graphs in A–I along with the atom-resolved tracing of these pathways. Not all possible 13C isotopologues are shown. PDH, pyruvate dehydrogenase; PCB, pyruvate carboxylase; ME, NADP+-dependent malic enzyme; F1,6P, fructose-1,6-bisphosphate; •, 12C; •,•,•, 13C derived from PDH-, PCB-, and ME-mediated Krebs cycle reactions, respectively. In the WGP-treated CA tissue slice, accelerated glycolysis, Krebs cycle, and GSH synthesis were evident, respectively, from the accumulation of 13C6-F1,6P (B)/13C3-pyruvate (C)/13C3-lactate (D)/medium 13C3-lactate (cf. Supplemental Fig. S2), 13C-citrate (E)/13C-αketoglutarate (αKG, F )/13C-succinate, and 13C-Glu (J)/13C-GSH (K), as compared with control (Ctl) CA tissues. In contrast, the response of these metabolites in the NC tissue slice to WGP was opposite to that in the CA tissue slice.
